One subsystem of iECH74115_1262, a genome-scale metabolic model of Escherichia coli O157:H7 str. EC4115: 14 reactions and 21 genes.

- 2-Demethylmenaquinol 8 + Fumarate => 2-Demethylmenaquinone 8 + Succinate in the cytosol. Fumarate reductase (EC 1.3.99.1), encoded by frdD [ECH74115_5669] and frdC [ECH74115_5670] and frdB [ECH74115_5671] and frdA [ECH74115_5672]. MetaNetX MNXR99639.
- ATP + CoA + Succinate <=> ADP + Phosphate + Succinyl-CoA in the cytosol. Succinyl-CoA synthetase (ADP-forming) (EC 6.2.1.5), encoded by sucC [ECH74115_0820] and sucD [ECH74115_0821]. Rhea 17664, 17663; KEGG R00405; MetaNetX MNXR104635.
- Fumarate + H2O <=> L-Malate in the cytosol. Fumarase (EC 4.2.1.2), encoded by fumA [ECH74115_2322] or fumC [ECH74115_2320]. Rhea 12463, 12461; KEGG R01082; MetaNetX MNXR99705.
- L-Malate + NAD+ <=> H+ + NADH + Oxaloacetate in the cytosol. Malate dehydrogenase (EC 1.1.1.37, 1.1.1.299), encoded by mdh [ECH74115_4553]. Rhea 21432, 21433; KEGG R00342; MetaNetX MNXR101439.
- Acetyl-CoA + H2O + Oxaloacetate => Citrate + CoA + H+ in the cytosol. Citrate synthase (EC 2.3.3.16, 2.3.3.1, 2.3.3.3), encoded by gltA [ECH74115_0810]. Rhea 16847, 16846; KEGG R00351; MetaNetX MNXR96920.
- Citrate <=> Cis-Aconitate + H2O in the cytosol. Aconitase (half-reaction A, Citrate hydro-lyase) (EC 4.2.1.3), encoded by acnB [ECH74115_0125] or acnA [ECH74115_1910]. Rhea 10230, 10229; KEGG R01325; MetaNetX MNXR95386.
- Cis-Aconitate + H2O <=> Isocitrate in the cytosol. Aconitase (half-reaction B, Isocitrate hydro-lyase) (EC 4.2.1.3), encoded by acnB [ECH74115_0125] or acnA [ECH74115_1910]. Rhea 22145, 22144; KEGG R01900; MetaNetX MNXR95387.
- Isocitrate + NADP+ <=> 2-Oxoglutarate + CO2 + NADPH in the cytosol. Isocitrate dehydrogenase (NADP) (EC 1.1.1.42), encoded by icd [ECH74115_1598]. Rhea 19629, 19630; KEGG R00267; MetaNetX MNXR100781.
- 2-Oxoglutarate + CoA + NAD+ => CO2 + NADH + Succinyl-CoA in the cytosol. 2-Oxogluterate dehydrogenase (EC 1.2.1.52, 2.3.1.61, 1.8.1.4, 1.2.4.2), encoded by lpdA [ECH74115_0123] and sucA [ECH74115_0818] and sucB [ECH74115_0819]. Rhea 27789, 27788; KEGG R08549; MetaNetX MNXR95655.
- Citrate => Acetate + Oxaloacetate in the cytosol. Citrate lyase (EC 4.1.3.6), encoded by (citF [ECH74115_0703] and citE [ECH74115_0704] and citD [ECH74115_0705]) and citX [ECH74115_0702]. Rhea 10763, 10762; KEGG R00362; MetaNetX MNXR96731.
- L-Malate + O2 <=> Hydrogen peroxide + Oxaloacetate in the cytosol. Malate oxidase (EC 1.1.5.4), no gene assigned. Rhea 10513, 10512; KEGG R00360; MetaNetX MNXR101715.
- L-Malate + Ubiquinone-8 => Oxaloacetate + Ubiquinol-8 in the cytosol. Malate dehydrogenase (ubiquinone 8 as acceptor), encoded by mqo [ECH74115_3348]. Rhea 29084, 29086; MetaNetX MNXR101440.
- L-Malate + Menaquinone 8 => Menaquinol 8 + Oxaloacetate in the cytosol. Malate dehydrogenase (menaquinone 8 as acceptor), encoded by mqo [ECH74115_3348]. Rhea 29090, 29089; MetaNetX MNXR101441.
- Fumarate + Menaquinol 8 => Menaquinone 8 + Succinate in the cytosol. Fumarate reductase, encoded by frdD [ECH74115_5669] and frdC [ECH74115_5670] and frdB [ECH74115_5671] and frdA [ECH74115_5672]. Rhea 29216, 29215; MetaNetX MNXR99637.

Subsystem: Citric Acid Cycle